Organism: Salmo salar (Atlantic salmon)

Member: Elongation factor Ts, mitochondrial, gene tsfm, UniProt B5X5B4
  Location: Mitochondrion matrix
  Function: Associates with the EF-Tu.GDP complex and induces the exchange of GDP to GTP. It remains bound to the aminoacyl-tRNA.EF-Tu.GTP complex up to the GTP hydrolysis stage on the ribosome. Participates in mitochondrial translation (By similarity).
  Evidence for the pathway: by similarity

Pathway: polypeptide chain elongation (protein biosynthesis) in Salmo salar (Atlantic salmon).
